Sex determination
Caenorhabditis elegans pathway, WikiPathways WP291
Classified as: signaling pathway

Process that describes how the (red) factors determine the sex of *Caenorhabditis elegans*.

How the pathway is wired:
- sel-10 -| (fem-1, fem-2, fem-3)
- (fem-1, fem-2, fem-3) -| tra-1
- tra-1 -> Female
- tra-1 -| Male
- X (sex-1, fox-1) -| xol-1
- xol-1 -| (sdc-2, sdc-1, sdc-3)
- (sdc-2, sdc-1, sdc-3) -| her-1
- (sdc-2, sdc-1, sdc-3) -> Dosage compensation
- her-1 -| tra-2
- tra-2 -| (fem-1, fem-2, fem-3)
- tra-3 -> tra-2
- A (sea-1, sea-2, sea-3) -> xol-1

Members (17): tra-3, sel-10, sea-1, sea-2, fem-1, fem-2, fem-3, sex-1, sea-3, sdc-2, tra-1, fox-1, tra-2, sdc-1, sdc-3, xol-1, her-1

Diagram labels: Blue: masculinizing factors; Red: feminizing factors; xol-1 is regulated by the X:A ratio (the ratio of X chromosomes relative to autosomal chromosomes)
References:
- Zarkower D (2006) Somatic sex determination. WormBook. PMID 18050479